Complex: CLB4-CDC28 kinase complex
Organism: Saccharomyces cerevisiae S288C
Complex Portal accession: CPX-337

Cyclin-dependent protein kinase complex required for the control of the cell cycle at the G2/M (mitosis) transition. Mitotic cyclin-CDKs (M-CDKs) regulate accurate chromosome segregation through mitosis.

Properties: CDKs have a two-lobed structure. The amino-terminal lobe contains beta-sheets, the carboxy-terminal lobe is rich in alpha-helices, and the active site is sandwiched in-between. In the cyclin-free, monomeric form the CDK catalytic cleft is closed by a region known as the T-loop, preventing enzymatic activity. Cyclin binding leads to a conformational change, enabling activation of catalytic activity.

Gene Ontology: cyclin-dependent protein serine/threonine kinase activity (GO:0004693); G2/M transition of mitotic cell cycle (GO:0000086); cyclin-dependent protein kinase holoenzyme complex (GO:0000307)

Components:
1. CDC28 (Cyclin-dependent kinase 1, UniProt P00546)
2. CLB4 (G2/mitotic-specific cyclin-4, UniProt P24871)

EC: 2.7.11.22
Evidence: biological system reconstruction evidence based on paralogy evidence used in manual assertion (ECO:0005546)